MNXR167804: reaction in the MetaNetX namespace

Reaction: 1-O-alkyl-2,3-diacyl-sn-glycerol (MNXM145718) + CoA (MNXM727276) = an acyl-CoA (MNXM729257) + 1-O-alkyl-2-acyl-sn-glycerol (MNXM741340)
Not balanced or not checked.
Compounds:
- 1-O-alkyl-2,3-diacyl-sn-glycerol (MNXM145718; chebi:76585), C5H5O5*3, charge 0, SMILES [*]OC[C@H](COC([*])=O)OC([*])=O
- CoA (MNXM727276; chebi:57287), C21H32N7O16P3S, charge -4, SMILES CC(C)(COP(=O)([O-])OP(=O)([O-])OC[C@H]1O[C@@H](N2C=NC3=C2N=CN=C3N)[C@H](O)[C@@H]1OP(=O)([O-])[O-])[C@@H](O)C(=O)NCCC(=O)NCCS
- an acyl-CoA (MNXM729257; chebi:58342), C22H31N7O17P3S*, charge -4, SMILES [*]C(=O)SCCNC(=O)CCNC(=O)[C@H](O)C(C)(C)COP(=O)([O-])OP(=O)([O-])OC[C@H]1O[C@@H](N2C=NC3=C2N=CN=C3N)[C@H](O)[C@@H]1OP(=O)([O-])[O-]
- 1-O-alkyl-2-acyl-sn-glycerol (MNXM741340; chebi:52595), C4H6O4*2, charge 0, SMILES [*]OC[C@H](CO)OC([*])=O

The same reaction in each source database:
- Rhea 40391: 1-O-alkyl-2-acyl-sn-glycerol + an acyl-CoA = 1-O-alkyl-2,3-diacyl-sn-glycerol + CoA
